Streptomycin biosynthesis (pathway)

ModelSEED model template for Gram-negative bacteria, version 7. Each reaction is followed by the functional roles that bring it into a model.

ATP + D-Glucose <=> ADP + H+ + D-glucose-6-phosphate (rxn00216; conditional)
  requires: Glucokinase (EC 2.7.1.2) OR Hexokinase (EC 2.7.1.1)
Glucose-1-phosphate + TTP => PPi + dTDPglucose (rxn01675; conditional)
  requires: Glucose-1-phosphate thymidylyltransferase (EC 2.7.7.24)
dTDPglucose => H2O + dTDP-4-oxo-6-deoxy-D-glucose (rxn01997; conditional)
  requires: dTDP-glucose 4,6-dehydratase (EC 4.2.1.46) OR dTDP-glucose 4,6-dehydratase
dTDP-4-oxo-6-deoxy-D-glucose <=> dTDP-4-oxo-L-rhamnose (rxn02000; conditional)
  requires: dTDP-4-dehydrorhamnose 3,5-epimerase (EC 5.1.3.13)
NADP + dTDP-rhamnose <=> NADPH + H+ + dTDP-4-oxo-L-rhamnose (rxn02003; conditional)
  requires: dTDP-4-dehydrorhamnose reductase (EC 1.1.1.133)
L-Glutamine + 2-Inosose <=> 2-Oxoglutaramate + scyllo-Inosamine (rxn02006; conditional)
ATP + scyllo-Inosamine => ADP + 1-Amino-1-deoxy-scyllo-inositol 4-phosphate (rxn02426; conditional)
L-Arginine + 1-Amino-1-deoxy-scyllo-inositol 4-phosphate <=> Ornithine + N-Amidino-scyllo-inosamine 4-phosphate (rxn02488; conditional)
H2O + N-Amidino-scyllo-inosamine 4-phosphate => Phosphate + H+ + 1-Guanidino-1-deoxy-scyllo-inositol (rxn02499; conditional)
Pyruvate + 1D-1-Guanidino-3-amino-1,3-dideoxy-scyllo-inositol <=> L-Alanine + 1D-1-Guanidino-1-deoxy-3-dehydro-scyllo-inositol (rxn02502; conditional)
dTDP-rhamnose <=> dTDP-L-dihydrostreptose (rxn03805; gapfilling)
Streptidine 6-phosphate + dTDP-L-dihydrostreptose <=> dTDP + O-1,4-alpha-L-Dihydrostreptosyl-streptidine 6-phosphate (rxn02947; conditional)
Glucose-1-phosphate <=> beta-D-Glucose 6-phosphate (rxn12204; gapfilling)
ATP + 1D-1-Guanidino-3-amino-1,3-dideoxy-scyllo-inositol => ADP + N1-Amidinostreptamine 6-phosphate (rxn14189; conditional)
L-Arginine + N1-Amidinostreptamine 6-phosphate <=> Ornithine + Streptidine 6-phosphate (rxn03836; gapfilling)
ATP + Streptomycin => ADP + Streptomycin 6-phosphate (rxn01593; conditional)
H2O + Streptomycin 6-phosphate => Phosphate + H+ + Streptomycin (rxn01596; conditional)
NADH + H+ + Streptomycin 6-phosphate <=> NAD + Dihydrostreptomycin 6-phosphate (rxn03804; gapfilling)